# SLC37A1, solute carrier family 37 (glucose-6-phosphate transporter), member 1 (Homo sapiens)

Lipid-related gene in the LIPID MAPS Proteome Database (LMP003248). Gene ID 54020. UniProt P57057.

Synonyms: G3PP
Map Location: 21q22.3
Summary: SLC37A1, a member of the sugar-phosphate transport family, transports glycerol-3-phosphate (G3P) between cellular compartments for its utilization in several compartment-specific biochemical pathways.[supplied by OMIM, Jul 2004]
Similarity: Belongs to the major facilitator superfamily. Organophosphate:Pi antiporter (OPA) (TC 2.A.1.4) family.
Subcellular Location: Membrane ; Multi-pass membrane protein .
Tissue Specificity: Expressed in numerous tissues, with highest expression in kidney, bone marrow, spleen, liver, small intestine, as well as in fetal brain, liver and spleen.
GO function: transporter activity (IEA)
GO process: carbohydrate transport (IEA); transmembrane transport (IEA)
GO component: integral component of membrane (IEA); membrane (IDA)
Domains: Major facilitator superfamily; Major facilitator superfamily domain; Sugar phosphate transporter